Type: protein
Organism: Homo sapiens

Curated causal relations that act on it:
SIRT4 (NAD-dependent protein lipoamidase sirtuin-4, mitochondrial) down-regulates the activity of [this protein] by glycosylation.
  Evidence (PMID 16959573; Homo sapiens): We show that SIRT4 is a mitochondrial enzyme that uses NAD to ADP-ribosylate and downregulate glutamate dehydrogenase (GDH) activity.

Regulated entity: GLUD2
Identifier: P49448
Protein name: Glutamate dehydrogenase 2, mitochondrial